# MAP kinase kinase MKK2/SSP33 (MKK2, YPL140C, UniProt P32491)

Organism: Saccharomyces cerevisiae S288C
EC: 2.7.12.2
General function: signal transduction
Specific function: Serine/threonine protein kinase involved in a signal transduction pathway that plays a role in yeast cell morphogenesis and cell growth. This pathway seems to start by SMP3; then involves the kinase PKC1 that may act on the BCK1 kinase that then phosphorylates MKK1 and MKK2 which themselves phosphorylate the MPK1 kinase.

## Pathways
Stress-activated signalling pathways: cell wall stress test 1 (PW007861)

## Gene Ontology
Function: mating projection tip; regulation of fungal-type cell wall organization; MAP kinase kinase activity; receptor signaling protein serine/threonine kinase activity; protein phosphorylation; protein tyrosine kinase activity; signal transduction; pexophagy; ATP binding; cellular bud neck; cytoplasm; cellular bud tip